# small subunit ribosomal protein S8e
KEGG ortholog K02995
Symbol: RP-S8e, RPS8

[Pathways]
Ribosome (map03010)
Coronavirus disease - COVID-19 (map05171)

[Functional classification]
KEGG Orthology (KO) > Brite Hierarchies > Protein families: genetic information processing > Ribosome
Ribosome > Ribosomal proteins > Eukaryotes > Small subunit
Ribosome > Ribosomal proteins > Archaea > Small subunit
Ribosomal proteins [br01610.html] > Ribosomal proteins in prokaryotes and eukaryotes

[Genes in model organisms]
Homo sapiens (human): 102723573, 102724737, RPS8
Mus musculus (house mouse): Gm15501, Rps8
Drosophila melanogaster (fruit fly): RpS8
Caenorhabditis elegans (nematode): rps-8
Saccharomyces cerevisiae (budding yeast): RPS8A, RPS8B
Arabidopsis thaliana (thale cress): AT5G20290, AT5G59240
Rattus norvegicus (rat): Rps8-ps17, Rps8l1, Rps8
Danio rerio (zebrafish): rps8b, rps8a
Schizosaccharomyces pombe (fission yeast): rps801, rps802
Oryza sativa japonica (Japanese rice): OsJ_06781, 4335547

[Cross-references]
COG: COG2007
GO: 0022627

[References]
Vladimirov SN et al. Characterization of the human small-ribosomal-subunit proteins by N-terminal and internal sequencing, and mass spectrometry. Eur J Biochem 239:144-9 (1996) PMID:8706699
Davies B and Fried M. The structure of the human intron-containing S8 ribosomal protein gene and determination of its chromosomal location at 1p32-p34.1. Genomics 15:68-75 (1993) PMID:8432552
